Regulated entity: CCR8
Type: protein
Organism: Homo sapiens
Identifier: P51685
Protein name: C-C chemokine receptor type 8

Curated causal relations that act on it:
CCL1 (C-C motif chemokine 1) up-regulates CCR8 by binding.
  Evidence (PMID 12645948; Homo sapiens, T-lymphocyte, lymphoma cell): Ccl1 activates the mapk pathway in ccr8-transfected cho cells.